membrane fusion protein, multidrug efflux system
KEGG ortholog K18306
Symbol: mexH

Pathways
- Quorum sensing (map02024)

Functional classification
- KEGG Orthology (KO) > Brite Hierarchies > Protein families: signaling and cellular processes > Transporters
- Transporters > Other transporters > Accessory factors involved in transport

Genes in model organisms
- Pseudomonas aeruginosa PAO1: mexH

Cross-references
- COG: COG0845
- TC: 8.A.1 2.A.6.2.20 2.A.6.2.32

References
- Aendekerk S et al. Characterization of a new efflux pump, MexGHI-OpmD, from Pseudomonas aeruginosa that confers resistance to vanadium. Microbiology 148:2371-81 (2002) doi:10.1099/00221287-148-8-2371
